LINC02907 (Homo sapiens): relations recorded in Comparative Toxicogenomics Database

LINC02907 is affected by aflatoxin B1 [PMID 22100608]; silicon dioxide [PMID 23806026]; valproic acid [PMID 29154799].